Cadmium (part 24 of 30)
Mus musculus, Comparative Toxicogenomics Database, MeSH D002104

- [Cadmium Chloride results in increased abundance of Cadmium] which results in increased expression of TPBPA mRNA (PMID 37325564)
- [Cadmium Chloride results in increased abundance of Cadmium] which results in decreased expression of TPPP mRNA (PMID 37325564)
- [Cadmium Chloride results in increased abundance of Cadmium] which results in decreased expression of TPPP3 mRNA (PMID 37325564)
- [Cadmium Chloride results in increased abundance of Cadmium] which results in increased expression of TPRKB mRNA (PMID 37325564)
- [Cadmium Chloride results in increased abundance of Cadmium] which results in decreased expression of TRA2A mRNA (PMID 37325564)
- [Cadmium Chloride results in increased abundance of Cadmium] which results in increased expression of TRA2A mRNA (PMID 37236586)
- [Cadmium Chloride results in increased abundance of Cadmium] which results in increased expression of TRAF1 mRNA (PMID 28111341)
- [Cadmium Chloride results in increased abundance of Cadmium] which results in increased expression of TRAF3IP2 mRNA (PMID 37236586)
- [Cadmium Chloride results in increased abundance of Cadmium] which results in increased expression of TRAF3IP3 mRNA (PMID 37236586)
- [Cadmium Chloride results in increased abundance of Cadmium] which results in decreased expression of TRAF6 mRNA (PMID 37236586)
- [Cadmium Chloride results in increased abundance of Cadmium] which results in increased expression of TRAK1 mRNA (PMID 37236586)
- [Cadmium Chloride results in increased abundance of Cadmium] which results in increased expression of TRAK2 mRNA (PMID 37236586)
- [Cadmium Chloride results in increased abundance of Cadmium] which results in increased expression of TRAM1 mRNA (PMID 37325564)
- [Cadmium Chloride results in increased abundance of Cadmium] which results in decreased expression of TRANK1 mRNA (PMID 37325564)
- [Cadmium Chloride results in increased abundance of Cadmium] which results in increased expression of TRAP1 mRNA (PMID 37236586)
- [Cadmium Chloride results in increased abundance of Cadmium] which affects the expression of TRAPPC13 mRNA (PMID 28111341)
- [Cadmium Chloride results in increased abundance of Cadmium] which results in decreased expression of TRAPPC2B mRNA (PMID 37236586)
- [Cadmium Chloride results in increased abundance of Cadmium] which results in increased expression of TREM2 mRNA (PMID 37325564)
- [Cadmium Chloride results in increased abundance of Cadmium] which results in decreased expression of TRIB1 mRNA (PMID 37325564)
- [Cadmium Chloride results in increased abundance of Cadmium] which results in increased expression of TRIB1 mRNA (PMID 37236586)
- [Cadmium Chloride results in increased abundance of Cadmium] which results in increased expression of TRIM12C mRNA (PMID 37236586)
- [Cadmium Chloride results in increased abundance of Cadmium] which results in increased expression of TRIM14 mRNA (PMID 37236586)
- [Cadmium Chloride results in increased abundance of Cadmium] which results in increased expression of TRIM15 mRNA (PMID 37325564)
- [Cadmium Chloride results in increased abundance of Cadmium] which results in decreased expression of TRIM2 mRNA (PMID 37236586)
- [Cadmium Chloride results in increased abundance of Cadmium] which results in decreased expression of TRIM23 mRNA (PMID 37236586)
- [Cadmium Chloride results in increased abundance of Cadmium] which results in decreased expression of TRIM27 mRNA (PMID 28111341)
- [Cadmium Chloride results in increased abundance of Cadmium] which results in increased expression of TRIM30A mRNA (PMID 37236586)
- [Cadmium Chloride results in increased abundance of Cadmium] which affects the expression of TRIM33 mRNA (PMID 28111341)
- [Cadmium Chloride results in increased abundance of Cadmium] which results in decreased expression of TRIM33 mRNA (PMID 37236586)
- [Cadmium Chloride results in increased abundance of Cadmium] which results in decreased expression of TRIM37 mRNA (PMID 37236586)
- [Cadmium Chloride results in increased abundance of Cadmium] which results in decreased expression of TRIM47 mRNA (PMID 28111341, 37325564)
- [Cadmium Chloride results in increased abundance of Cadmium] which results in increased expression of TRIM47 mRNA (PMID 37236586)
- [Cadmium Chloride results in increased abundance of Cadmium] which results in increased expression of TRIM56 mRNA (PMID 37236586)
- [Cadmium Chloride results in increased abundance of Cadmium] which results in increased expression of TRIM66 mRNA (PMID 28111341)
- [Cadmium Chloride results in increased abundance of Cadmium] which results in decreased expression of TRIP10 mRNA (PMID 37325564)
- [Cadmium Chloride results in increased abundance of Cadmium] which results in decreased expression of TRIT1 mRNA (PMID 37236586)
- [Cadmium Chloride results in increased abundance of Cadmium] which results in decreased expression of TRMT10A mRNA (PMID 37325564)
- [Cadmium Chloride results in increased abundance of Cadmium] which results in decreased expression of TRMT13 mRNA (PMID 37236586)
- [Cadmium Chloride results in increased abundance of Cadmium] which results in increased expression of TRMT1L mRNA (PMID 37236586)
- [Cadmium Chloride results in increased abundance of Cadmium] which affects the expression of TRMT2A mRNA (PMID 28111341)
- [Tetradecanoylphorbol Acetate co-treated with [Cadmium Chloride results in increased abundance of Cadmium]] affects the expression of TRNP1 mRNA (PMID 31904401)
- [Cadmium Chloride results in increased abundance of Cadmium] which results in decreased expression of TRNT1 mRNA (PMID 37236586)
- [Cadmium Chloride results in increased abundance of Cadmium] which results in decreased expression of TRO mRNA (PMID 37325564)
- [Cadmium Chloride results in increased abundance of Cadmium] which results in increased expression of TRP53 protein (PMID 37022104)
- [Cadmium Chloride results in increased abundance of Cadmium] which results in increased phosphorylation of TRP53 protein (PMID 32199951)
- Cadmium results in increased expression of and results in increased phosphorylation of TRP53 protein (PMID 31521246)
- Polystyrenes inhibits the reaction [[Cadmium Chloride results in increased abundance of Cadmium] which results in increased expression of TRP53 protein] (PMID 37022104)
- VDAC2 protein inhibits the reaction [[Cadmium Chloride results in increased abundance of Cadmium] which results in increased phosphorylation of TRP53 protein] (PMID 32199951)
- [Cadmium Chloride results in increased abundance of Cadmium] which results in decreased expression of TRP53BP1 mRNA (PMID 28111341)
- [Cadmium Chloride results in increased abundance of Cadmium] which results in decreased expression of TRP53INP1 mRNA (PMID 37236586)
- [Cadmium Chloride results in increased abundance of Cadmium] which results in decreased expression of TRP53INP2 mRNA (PMID 37236586)
- [Cadmium Chloride results in increased abundance of Cadmium] which results in decreased expression of TRP53RKB mRNA (PMID 37236586)
- [Cadmium Chloride results in increased abundance of Cadmium] which results in increased expression of TRPM2 mRNA (PMID 37236586)
- Magnesium deficiency promotes the reaction [TRPM7 protein results in increased import of Cadmium] (PMID 20932883)
- Magnesium inhibits the reaction [TRPM7 protein results in increased import of Cadmium] (PMID 20932883)
- TRPM7 protein results in increased import of Cadmium (PMID 20932883)
- [Cadmium Chloride results in increased abundance of Cadmium] which results in decreased expression of TRPT1 mRNA (PMID 37236586)
- [Cadmium Chloride results in increased abundance of Cadmium] which results in decreased expression of TRPV6 mRNA (PMID 37325564)
- [Cadmium Chloride results in increased abundance of Cadmium] which results in decreased expression of TRY5 mRNA (PMID 37236586)
- [Cadmium Chloride results in increased abundance of Cadmium] which results in decreased expression of TSC22D1 mRNA (PMID 37236586)
- [Cadmium Chloride results in increased abundance of Cadmium] which results in increased expression of TSEN34 mRNA (PMID 37236586)
- [Cadmium Chloride results in increased abundance of Cadmium] which results in increased expression of TSPAN18 mRNA (PMID 37236586)
- [Cadmium Chloride results in increased abundance of Cadmium] which results in increased expression of TSPAN31 mRNA (PMID 37236586)
- [Cadmium Chloride results in increased abundance of Cadmium] which results in decreased expression of TSPAN33 mRNA (PMID 37236586)
- [Cadmium Chloride results in increased abundance of Cadmium] which results in increased expression of TSPAN4 mRNA (PMID 37236586)
- [Cadmium Chloride results in increased abundance of Cadmium] which results in increased expression of TSPAN7 mRNA (PMID 37236586)
- [Cadmium Chloride results in increased abundance of Cadmium] which results in decreased expression of TSPYL4 mRNA (PMID 37236586)
- [Cadmium Chloride results in increased abundance of Cadmium] which results in increased expression of TSR1 mRNA (PMID 37325564)
- [Cadmium Chloride results in increased abundance of Cadmium] which results in increased expression of TST mRNA (PMID 37236586)
- [Cadmium Chloride results in increased abundance of Cadmium] which results in increased expression of TSTD1 mRNA (PMID 37236586)
- [Cadmium Chloride results in increased abundance of Cadmium] which results in increased expression of TSTD3 mRNA (PMID 28111341)
- [Cadmium Chloride results in increased abundance of Cadmium] which results in decreased expression of TTBK2 mRNA (PMID 28111341)
- [Cadmium Chloride results in increased abundance of Cadmium] which affects the expression of TTC14 mRNA (PMID 28111341)
- [Cadmium Chloride results in increased abundance of Cadmium] which results in increased expression of TTC16 mRNA (PMID 37236586)
- [Cadmium Chloride results in increased abundance of Cadmium] which results in decreased expression of TTC17 mRNA (PMID 37236586)
- [Cadmium Chloride results in increased abundance of Cadmium] which results in decreased expression of TTC19 mRNA (PMID 28111341)
- [Cadmium Chloride results in increased abundance of Cadmium] which results in increased expression of TTC3 mRNA (PMID 37236586)
- [Cadmium Chloride results in increased abundance of Cadmium] which results in decreased expression of TTC32 mRNA (PMID 37236586)
- [Cadmium Chloride results in increased abundance of Cadmium] which results in increased expression of TTC36 mRNA (PMID 37236586)
- [Cadmium Chloride results in increased abundance of Cadmium] which results in increased expression of TTC39AOS1 mRNA (PMID 37236586)
- [Cadmium Chloride results in increased abundance of Cadmium] which results in increased expression of TTC39B mRNA (PMID 37236586)
- [Cadmium Chloride results in increased abundance of Cadmium] which results in decreased expression of TTC39C mRNA (PMID 37325564)
- [Cadmium Chloride results in increased abundance of Cadmium] which results in decreased expression of TTC9C mRNA (PMID 37236586)
- [Cadmium Chloride results in increased abundance of Cadmium] which results in decreased expression of TTL mRNA (PMID 37236586)
- [Cadmium Chloride results in increased abundance of Cadmium] which results in decreased expression of TTLL13 mRNA (PMID 37236586)
- [Cadmium Chloride results in increased abundance of Cadmium] which results in decreased expression of TTLL3 mRNA (PMID 37325564)
- [Cadmium Chloride results in increased abundance of Cadmium] which results in increased expression of TTLL3 mRNA (PMID 37236586)
- [Cadmium Chloride results in increased abundance of Cadmium] which results in increased expression of TTLL4 mRNA (PMID 37236586)
- [Cadmium Chloride results in increased abundance of Cadmium] which results in increased expression of TTLL5 mRNA (PMID 37236586)
- [Cadmium Chloride results in increased abundance of Cadmium] which results in decreased expression of TTN mRNA (PMID 37325564)
- [Cadmium Chloride results in increased abundance of Cadmium] which results in decreased expression of TTPA mRNA (PMID 37236586)
- [Cadmium Chloride results in increased abundance of Cadmium] which results in increased expression of TTPAL mRNA (PMID 28111341, 37325564)
- [Cadmium Chloride results in increased abundance of Cadmium] which results in increased expression of TUBA1A mRNA (PMID 28111341)
- [Cadmium Chloride results in increased abundance of Cadmium] which results in decreased expression of TUBA4A mRNA (PMID 37236586)
- [Cadmium Chloride results in increased abundance of Cadmium] which results in decreased expression of TUBB2A mRNA (PMID 37236586)
- [Cadmium Chloride results in increased abundance of Cadmium] which results in decreased expression of TUBB6 mRNA (PMID 37236586)
- [Cadmium Chloride results in increased abundance of Cadmium] which results in increased expression of TUBD1 mRNA (PMID 37236586)
- [Cadmium Chloride results in increased abundance of Cadmium] which results in increased expression of TUBG2 mRNA (PMID 28111341)
- [Cadmium Chloride results in increased abundance of Cadmium] which affects the expression of TUBGCP4 mRNA (PMID 28111341)
- [Cadmium Chloride results in increased abundance of Cadmium] which results in increased expression of TUNAR mRNA (PMID 37325564)
- [Cadmium Chloride results in increased abundance of Cadmium] which results in decreased expression of TUSC2 mRNA (PMID 37236586)
- [Cadmium Chloride results in increased abundance of Cadmium] which results in increased expression of TUSC3 mRNA (PMID 37236586)
- [Cadmium Chloride results in increased abundance of Cadmium] which results in decreased expression of TWF1 mRNA (PMID 37236586)
- [Cadmium Chloride results in increased abundance of Cadmium] which results in increased expression of TWF2 mRNA (PMID 37236586)
- [Cadmium Chloride results in increased abundance of Cadmium] which results in increased expression of TXLNG mRNA (PMID 37236586)
- [Cadmium Chloride results in increased abundance of Cadmium] which results in increased expression of TXNDC12 mRNA (PMID 37236586)
- [Cadmium Chloride results in increased abundance of Cadmium] which results in increased expression of TXNDC16 mRNA (PMID 37236586)
- [Cadmium Chloride results in increased abundance of Cadmium] which results in increased expression of TXNDC17 mRNA (PMID 37236586)
- [Cadmium Chloride results in increased abundance of Cadmium] which results in increased expression of TXNDC5 mRNA (PMID 37236586)
- [Cadmium Chloride results in increased abundance of Cadmium] which results in increased expression of TXNIP mRNA (PMID 37325564)
- [Cadmium Chloride results in increased abundance of Cadmium] which results in decreased expression of TXNL4A mRNA (PMID 37325564)
- [Cadmium Chloride results in increased abundance of Cadmium] which results in decreased expression of TYMS mRNA (PMID 37236586)
- [Cadmium Chloride results in increased abundance of Cadmium] which results in increased expression of TYSND1 mRNA (PMID 37236586)
- [Cadmium Chloride results in increased abundance of Cadmium] which results in decreased expression of U2AF1 mRNA (PMID 37236586)
- [Cadmium Chloride results in increased abundance of Cadmium] which results in decreased expression of UBA1 mRNA (PMID 28111341)
- [Cadmium Chloride results in increased abundance of Cadmium] which affects the expression of UBA3 mRNA (PMID 28111341)
- [Cadmium Chloride results in increased abundance of Cadmium] which affects the expression of UBAP1 mRNA (PMID 28111341)
- [Cadmium Chloride results in increased abundance of Cadmium] which results in increased expression of UBASH3B mRNA (PMID 37236586)
- [Cadmium Chloride results in increased abundance of Cadmium] which results in decreased expression of UBB mRNA (PMID 37236586)
- [Cadmium Chloride results in increased abundance of Cadmium] which results in decreased expression of UBC mRNA (PMID 37325564)
- [Cadmium Chloride results in increased abundance of Cadmium] which results in decreased expression of UBE2A mRNA (PMID 37236586)
- [Cadmium Chloride results in increased abundance of Cadmium] which results in decreased expression of UBE2B mRNA (PMID 37236586)
- [Cadmium Chloride results in increased abundance of Cadmium] which results in decreased expression of UBE2D1 mRNA (PMID 26912277)
- [Cadmium Chloride results in increased abundance of Cadmium] which results in decreased expression of UBE2D2 mRNA (PMID 26912277)
- [Cadmium Chloride results in increased abundance of Cadmium] which results in decreased expression of UBE2D2A mRNA (PMID 37236586)
- [Cadmium Chloride results in increased abundance of Cadmium] which results in increased expression of UBE2D2A mRNA (PMID 28111341)
- [Cadmium Chloride results in increased abundance of Cadmium] which results in decreased expression of UBE2D3 mRNA (PMID 26912277)
- [Cadmium Chloride results in increased abundance of Cadmium] which results in increased expression of UBE2D3 mRNA (PMID 37325564)
- [Cadmium Chloride results in increased abundance of Cadmium] which results in increased expression of UBE2E1 mRNA (PMID 37325564)
- [Cadmium Chloride results in increased abundance of Cadmium] which results in increased expression of UBE2E2 mRNA (PMID 37236586)
- [Cadmium Chloride results in increased abundance of Cadmium] which results in decreased expression of UBE2J1 mRNA (PMID 37236586)
- [Cadmium Chloride results in increased abundance of Cadmium] which results in decreased expression of UBE2K mRNA (PMID 37236586)
- [Cadmium Chloride results in increased abundance of Cadmium] which results in increased expression of UBE2L6 mRNA (PMID 37236586)
- [Cadmium Chloride results in increased abundance of Cadmium] which results in decreased expression of UBE2N mRNA (PMID 37236586)
- [Cadmium Chloride results in increased abundance of Cadmium] which results in decreased expression of UBE2Q2 mRNA (PMID 37236586)
- [Cadmium Chloride results in increased abundance of Cadmium] which results in increased expression of UBE2QL1 mRNA (PMID 37236586)
- [Cadmium Chloride results in increased abundance of Cadmium] which results in increased expression of UBE2R2 mRNA (PMID 37236586)
- [Cadmium Chloride results in increased abundance of Cadmium] which results in decreased expression of UBE2V2 mRNA (PMID 37236586)
- [Cadmium Chloride results in increased abundance of Cadmium] which results in increased expression of UBE3D mRNA (PMID 37236586)
- [Cadmium Chloride results in increased abundance of Cadmium] which results in decreased expression of UBLCP1 mRNA (PMID 37236586)
- [Cadmium Chloride results in increased abundance of Cadmium] which results in decreased expression of UBQLN2 mRNA (PMID 37236586)
- [Cadmium Chloride results in increased abundance of Cadmium] which results in increased expression of UBR3 mRNA (PMID 28111341)
- [Cadmium Chloride results in increased abundance of Cadmium] which results in decreased expression of UBR4 mRNA (PMID 37325564)
- [Cadmium Chloride results in increased abundance of Cadmium] which results in decreased expression of UBTF mRNA (PMID 37236586, 37325564)
- [Cadmium Chloride results in increased abundance of Cadmium] which results in decreased expression of UBXN1 mRNA (PMID 37236586)
- [Cadmium Chloride results in increased abundance of Cadmium] which results in increased expression of UBXN2A mRNA (PMID 37236586)
- [Cadmium Chloride results in increased abundance of Cadmium] which results in increased expression of UBXN6 mRNA (PMID 37236586)
- [Cadmium Chloride results in increased abundance of Cadmium] which results in decreased expression of UBXN7 mRNA (PMID 37236586)
- [Cadmium Chloride results in increased abundance of Cadmium] which results in increased expression of UBXN8 mRNA (PMID 28111341)
- [Cadmium Chloride results in increased abundance of Cadmium] which results in increased expression of UCHL5 mRNA (PMID 37236586)
- [Cadmium Chloride results in increased abundance of Cadmium] which results in increased expression of UCKL1OS mRNA (PMID 37236586)
- [Cadmium Chloride results in increased abundance of Cadmium] which results in increased expression of UCP1 mRNA (PMID 38382403)
- [Cadmium Chloride results in increased abundance of Cadmium] which results in increased expression of UEVLD mRNA (PMID 37236586)
- [Cadmium Chloride results in increased abundance of Cadmium] which results in increased expression of UFC1 mRNA (PMID 37236586)
- [Cadmium Chloride results in increased abundance of Cadmium] which results in decreased expression of UFD1 mRNA (PMID 37236586)
- [Cadmium Chloride results in increased abundance of Cadmium] which results in increased expression of UFM1 mRNA (PMID 37325564)
- [Cadmium Chloride results in increased abundance of Cadmium] which results in increased expression of UFSP1 mRNA (PMID 37236586)
- [Cadmium Chloride results in increased abundance of Cadmium] which results in increased expression of UGGT2 mRNA (PMID 37236586)
- [Cadmium Chloride results in increased abundance of Cadmium] which results in increased expression of UGP2 mRNA (PMID 37236586)
- [Cadmium Chloride results in increased abundance of Cadmium] which results in decreased expression of UGT2B1 mRNA (PMID 37236586)
- [Cadmium Chloride results in increased abundance of Cadmium] which results in increased expression of UGT2B35 mRNA (PMID 37236586)
- [Cadmium Chloride results in increased abundance of Cadmium] which results in increased expression of UGT2B5 mRNA (PMID 37236586)
- [Cadmium Chloride results in increased abundance of Cadmium] which results in decreased expression of UIMC1 mRNA (PMID 37236586)
- [Cadmium Chloride results in increased abundance of Cadmium] which results in increased expression of UMPS mRNA (PMID 37236586)
- [Cadmium Chloride results in increased abundance of Cadmium] which results in decreased expression of UNC13C mRNA (PMID 37325564)
- [Cadmium Chloride results in increased abundance of Cadmium] which results in increased expression of UNC45A mRNA (PMID 28111341)
- [Cadmium Chloride results in increased abundance of Cadmium] which results in decreased expression of UNC50 mRNA (PMID 37236586)
- [Cadmium Chloride results in increased abundance of Cadmium] which results in decreased expression of UNC5A mRNA (PMID 36114956)
- [Cadmium Chloride results in increased abundance of Cadmium] which results in increased expression of UNC5A mRNA (PMID 37325564)
- [Cadmium Chloride results in increased abundance of Cadmium] which results in increased expression of UNC5B mRNA (PMID 36114956)
- [Cadmium Chloride results in increased abundance of Cadmium] which results in increased expression of UNC5C mRNA (PMID 36114956)
- [Cadmium Chloride results in increased abundance of Cadmium] which results in increased expression of UNC79 mRNA (PMID 37236586)
- [Cadmium Chloride results in increased abundance of Cadmium] which results in increased expression of UNC93A2 mRNA (PMID 37236586)
- [Cadmium Chloride results in increased abundance of Cadmium] which results in increased expression of UPB1 mRNA (PMID 37236586)
- [Cadmium Chloride results in increased abundance of Cadmium] which results in increased expression of UPF1 mRNA (PMID 28111341)
- [Cadmium Chloride results in increased abundance of Cadmium] which results in decreased expression of UPF2 mRNA (PMID 28111341)
- [Cadmium Chloride results in increased abundance of Cadmium] which results in increased expression of UPF3A mRNA (PMID 28111341)
- [Cadmium Chloride results in increased abundance of Cadmium] which results in increased expression of UPP2 mRNA (PMID 37236586)
- [Cadmium Chloride results in increased abundance of Cadmium] which results in increased expression of UQCC1 mRNA (PMID 37236586)
- [Cadmium Chloride results in increased abundance of Cadmium] which results in increased expression of UQCC3 mRNA (PMID 37236586)
- [Cadmium Chloride results in increased abundance of Cadmium] which results in decreased expression of UQCC5 mRNA (PMID 37236586)
- [Cadmium Chloride results in increased abundance of Cadmium] which affects the expression of UQCR10 mRNA (PMID 37236586)
- [Cadmium Chloride results in increased abundance of Cadmium] which results in increased expression of UQCR10 mRNA (PMID 37236586)
- [Cadmium Chloride results in increased abundance of Cadmium] which results in decreased expression of UQCRB mRNA (PMID 37236586)
- [Cadmium Chloride results in increased abundance of Cadmium] which results in decreased expression of UQCRC1 mRNA (PMID 33038468)
- [Cadmium Chloride results in increased abundance of Cadmium] which results in decreased expression of UQCRC2 mRNA (PMID 33038468)
- [Cadmium Chloride results in increased abundance of Cadmium] which results in decreased expression of UQCRFS1 mRNA (PMID 33038468)
- [Cadmium Chloride results in increased abundance of Cadmium] which results in increased expression of UROC1 mRNA (PMID 37236586)
- [Cadmium Chloride results in increased abundance of Cadmium] which results in increased expression of UROS mRNA (PMID 37236586)
- [Cadmium Chloride results in increased abundance of Cadmium] which results in decreased expression of USB1 mRNA (PMID 37236586)
- [Cadmium Chloride results in increased abundance of Cadmium] which results in increased expression of USE1 mRNA (PMID 37236586)
- [Cadmium Chloride results in increased abundance of Cadmium] which results in decreased expression of USHBP1 mRNA (PMID 37325564)
- [Cadmium Chloride results in increased abundance of Cadmium] which affects the expression of USP1 mRNA (PMID 37236586)
- [Cadmium Chloride results in increased abundance of Cadmium] which results in decreased expression of USP1 mRNA (PMID 28111341)
- [Cadmium Chloride results in increased abundance of Cadmium] which results in increased expression of USP10 mRNA (PMID 37236586)
- [Cadmium Chloride results in increased abundance of Cadmium] which results in decreased expression of USP14 mRNA (PMID 37236586)
- [Cadmium Chloride results in increased abundance of Cadmium] which results in decreased expression of USP15 mRNA (PMID 37236586)
- [Cadmium Chloride results in increased abundance of Cadmium] which results in increased expression of USP18 mRNA (PMID 37236586)
- [Tetradecanoylphorbol Acetate co-treated with [Cadmium Chloride results in increased abundance of Cadmium]] affects the expression of USP18 mRNA (PMID 31904401)
- [Cadmium Chloride results in increased abundance of Cadmium] which results in increased expression of USP2 mRNA (PMID 37236586)
- [Cadmium Chloride results in increased abundance of Cadmium] which results in increased expression of USP21 mRNA (PMID 37236586)
- [Cadmium Chloride results in increased abundance of Cadmium] which results in decreased expression of USP29 mRNA (PMID 37325564)
- [Cadmium Chloride results in increased abundance of Cadmium] which results in increased expression of USP3 mRNA (PMID 37325564)
- [Cadmium Chloride results in increased abundance of Cadmium] which results in decreased expression of USP33 mRNA (PMID 37236586)
- [Cadmium Chloride results in increased abundance of Cadmium] which results in decreased expression of USP36 mRNA (PMID 37236586)
- [Cadmium Chloride results in increased abundance of Cadmium] which results in decreased expression of USP37 mRNA (PMID 28111341, 37236586)
- [Cadmium Chloride results in increased abundance of Cadmium] which results in increased expression of USP39 mRNA (PMID 37236586)
- [Cadmium Chloride results in increased abundance of Cadmium] which results in increased expression of USP4 mRNA (PMID 28111341)
- [Cadmium Chloride results in increased abundance of Cadmium] which results in decreased expression of USP44 mRNA (PMID 37236586)
- [Cadmium Chloride results in increased abundance of Cadmium] which results in increased expression of USP49 mRNA (PMID 37236586)
- [Cadmium Chloride results in increased abundance of Cadmium] which results in increased expression of USP5 mRNA (PMID 37236586)
- [Cadmium Chloride results in increased abundance of Cadmium] which results in increased expression of USP53 mRNA (PMID 37325564)
- [Cadmium Chloride results in increased abundance of Cadmium] which results in decreased expression of USP6NL mRNA (PMID 37236586)
- [Cadmium Chloride results in increased abundance of Cadmium] which results in increased expression of USP6NL mRNA (PMID 37325564)
- [Cadmium Chloride results in increased abundance of Cadmium] which affects the expression of USP8 mRNA (PMID 28111341)
- [Cadmium Chloride results in increased abundance of Cadmium] which results in decreased expression of UTP18 mRNA (PMID 37236586)
- [Cadmium Chloride results in increased abundance of Cadmium] which results in increased expression of UTP23 mRNA (PMID 37236586)
- [Cadmium Chloride results in increased abundance of Cadmium] which results in decreased expression of UTP4 mRNA (PMID 37236586)
- [Cadmium Chloride results in increased abundance of Cadmium] which results in decreased expression of UTY mRNA (PMID 37236586)
- [Cadmium Chloride results in increased abundance of Cadmium] which results in decreased expression of VANGL1 mRNA (PMID 37325564)
- [Cadmium Chloride results in increased abundance of Cadmium] which results in increased expression of VAPB mRNA (PMID 37236586)
- [Cadmium Chloride results in increased abundance of Cadmium] which results in increased expression of VARS2 mRNA (PMID 37236586)
- [Cadmium Chloride results in increased abundance of Cadmium] which results in increased expression of VAT1 mRNA (PMID 37236586)
- [Cadmium Chloride results in increased abundance of Cadmium] which results in increased expression of VAULTRC5 mRNA (PMID 37236586)
- [Cadmium Chloride results in increased abundance of Cadmium] which results in decreased expression of VBP1 mRNA (PMID 37236586)
- 4-(4-fluorophenyl)-2-(4-hydroxyphenyl)-5-(4-pyridyl)imidazole inhibits the reaction [Cadmium results in increased expression of VCAM1 mRNA] (PMID 19609071)
- 4-(4-fluorophenyl)-2-(4-hydroxyphenyl)-5-(4-pyridyl)imidazole inhibits the reaction [Cadmium results in increased expression of VCAM1 protein] (PMID 19609071)
- [Cadmium Chloride results in increased abundance of Cadmium] which results in decreased expression of VCAM1 mRNA (PMID 37236586)
